Diclofenac
Macaca mulatta, Comparative Toxicogenomics Database, MeSH D004008

Interactions in context:
- CYP2C93 protein results in increased hydrolysis of Diclofenac (PMID 21347438)
